Equation: (2E,6E)-farnesyl diphosphate = sesquithujene + diphosphate
Left side:
- (2E,6E)-farnesyl diphosphate [2-trans,6-trans-farnesyl diphosphate(3−)]: CHEBI:175763; formula C15H25O7P2, charge -3; SMILES CC(C)=CCC/C(C)=C/CC/C(C)=C/COP(=O)([O-])OP(=O)([O-])[O-]
Right side:
- sesquithujene: CHEBI:63711; formula C15H24, charge 0; SMILES CC(C)=CCC[C@H](C)[C@@]12CC=C(C)[C@@H]1C2
- diphosphate [diphosphate(3−)]: CHEBI:33019; formula HO7P2, charge -3; SMILES O=P([O-])([O-])OP(=O)([O-])O
Reaction SMILES (left to right): CC(C)=CCC/C(C)=C/CC/C(C)=C/COP(=O)([O-])OP(=O)([O-])[O-]>>CC(C)=CCC[C@H](C)[C@@]12CC=C(C)[C@@H]1C2.O=P([O-])([O-])OP(=O)([O-])O
Status: approved, chemically balanced.

Enzymes curated in Swiss-Prot (1 proteins, 1 organisms):
- Zea mays (Maize): TPS5A (Q6JD70; physiological direction left-to-right; experimental; PMID:15075399, PMID:21607717, PMID:25940560)

Literature: PMID:15075399

Enzyme classification: EC 4.2.3.102, sesquithujene synthase
Gene Ontology function: GO:0102304 sesquithujene synthase activity
Cross-references: MetaCyc RXN-12838; KEGG R09902
Rhea entry RHEA:31991.
